Pathway: pentose phosphate pathway
Organism: Hyalophora cecropia (Cecropia moth) (Samia cecropia)

Class: Carbohydrate degradation

Sub-pathway: D-ribulose 5-phosphate from D-glucose 6-phosphate (oxidative stage)
Step 1 of 3: Glucose-6-phosphate 1-dehydrogenase, gene ZW, UniProt Q25019, EC 1.1.1.49
  D-glucose 6-phosphate + NADP(+) => 6-phospho-D-glucono-1,5-lactone + NADPH + H(+) [RHEA:15841]
  Location: Cytoplasm, cytosol
  Function: Cytosolic glucose-6-phosphate dehydrogenase that catalyzes the first and rate-limiting step of the oxidative branch within the pentose phosphate pathway/shunt, an alternative route to glycolysis for the dissimilation of carbohydrates and a major source of reducing power and metabolic intermediates for fatty acid and nucleic acid biosynthetic processes.
  Evidence for the pathway: by similarity
